Reaction: 2-Aminobenzoyl-ACyclohexylglycineKAG-3-nitrotyrosine + H2O <-> 2-Aminobenzoyl-ACyclohexylglycineK + AG-3-nitrotyrosine (SABIO-RK)

Streptococcus pyogenes: streptopain (EC 3.4.22.10), speB (P0C0J0). Source: Substrate specificity of the streptococcal cysteine protease (PMID 11553627).
  - H2O + 2-Aminobenzoyl-ACyclohexylglycineKAG-3-nitrotyrosine => 2-Aminobenzoyl-ACyclohexylglycineK + AG-3-nitrotyrosine
  values for wildtype, pH 7.0: kcat/Km(2-Aminobenzoyl-ACyclohexylglycineKAG-3-nitrotyrosine) 540 M^-1 s^-1